# protein-arginine deiminase
KEGG ortholog K01481
EC: 3.5.3.15

Pathways:
Cornified envelope formation (map04382)

Diseases:
Uncombable hair syndrome (H01796)
Oocyte/zygote/embryo maturation arrest (H01897)
Preimplantation embryonic lethality (H02335)

Functional classification:
Enzymes > 3. Hydrolases > 3.5  Acting on carbon-nitrogen bonds, other than peptide bonds > 3.5.3  In linear amidines > 3.5.3.15  protein-arginine deiminase

Genes in model organisms:
Homo sapiens (human): PADI2, PADI1, PADI6, PADI3
Mus musculus (house mouse): Padi1, Padi2, Padi3, Padi6
Rattus norvegicus (rat): Padi2, Padi3, Padi6, Padi1
Danio rerio (zebrafish): padi2

Cross-references:
GO: 0004668

References:
Guerrin M et al. cDNA cloning, gene organization and expression analysis of human peptidylarginine deiminase type I. Biochem J 370:167-74 (2003) doi:10.1042/BJ20020870
